phenylalanine 4-monooxygenase
Rhea reaction RHEA:20273

Enzyme classification: EC 1.14.16.1, phenylalanine 4-monooxygenase
Equation: (6R)-L-erythro-5,6,7,8-tetrahydrobiopterin + L-phenylalanine + O2 = (4aS,6R)-4a-hydroxy-L-erythro-5,6,7,8-tetrahydrobiopterin + L-tyrosine
Participants:
- (6R)-L-erythro-5,6,7,8-tetrahydrobiopterin [sapropterin]: CHEBI:59560; formula C9H15N5O3, charge 0; SMILES C[C@H](O)[C@H](O)[C@H]1CNc2nc(N)[nH]c(=O)c2N1
- L-phenylalanine [L-phenylalanine zwitterion]: CHEBI:58095; formula C9H11NO2, charge 0; SMILES [NH3+][C@@H](Cc1ccccc1)C(=O)[O-]
- O2 [dioxygen]: CHEBI:15379; formula O2, charge 0; SMILES O=O
- (4aS,6R)-4a-hydroxy-L-erythro-5,6,7,8-tetrahydrobiopterin [4a-hydroxy-L-erythro-5,6,7,8-tetrahydrobiopterin]: CHEBI:15642; formula C9H15N5O4, charge 0; SMILES C[C@H](O)[C@H](O)[C@H]1CNC2=NC(N)=NC(=O)[C@]2(O)N1
- L-tyrosine [L-tyrosine zwitterion]: CHEBI:58315; formula C9H11NO3, charge 0; SMILES [NH3+][C@@H](Cc1ccc(O)cc1)C(=O)[O-]
Reaction SMILES (left to right): [H][C@]1([C@@H](O)[C@H](C)O)CNC2=C(N1)C(=O)N/C(N)=N\2.[NH3+][C@@H](CC1=CC=CC=C1)C(=O)[O-].O=O>>C[C@H](O)[C@H](O)[C@H]1CNC2=NC(N)=NC(=O)[C@]2(O)N1.[NH3+][C@@H](CC1=CC=C(O)C=C1)C(=O)[O-]
Status: approved, chemically balanced.
Gene Ontology function: GO:0004505 phenylalanine 4-monooxygenase activity
Cross-references: Reactome R-HSA-71118.5; MetaCyc RXN66-569; KEGG R07211

Enzymes curated in Swiss-Prot (16 proteins, 16 organisms):
- Caenorhabditis elegans: pah-1, Phenylalanine-4-hydroxylase (P90925; experimental; PMID:10928216, PMID:18460651)
- Dictyostelium discoideum (Social amoeba): pah, Phenylalanine-4-hydroxylase (Q54XS1; physiological direction left-to-right; experimental; PMID:18835579)
- Homo sapiens (Human): PAH, Phenylalanine-4-hydroxylase (P00439; experimental; PMID:18460651, PMID:18835579)
- Physcomitrium patens (Spreading-leaved earth moss) (Physcomitrella patens): PHYPA_011502, Phenylalanine 4-monooxygenase, chloroplastic (E5KBU4; physiological direction left-to-right; experimental; PMID:20959559)
- Pinus taeda (Loblolly pine): Phenylalanine 4-monooxygenase, chloroplastic (E5KBU3; physiological direction left-to-right; experimental; PMID:20959559)
- Bos taurus (Bovine): PAH, Phenylalanine-4-hydroxylase (Q2KIH7; by similarity)
- Caulobacter vibrioides (strain ATCC 19089 / CIP 103742 / CB 15) (Caulobacter crescentus): phhA, Phenylalanine-4-hydroxylase (Q9A7V7)
- Chlamydomonas reinhardtii (Chlamydomonas smithii): CHLRE_01g029250v5, Phenylalanine 4-monooxygenase, chloroplastic (A8HQD7; physiological direction left-to-right; by similarity)
- Chromobacterium violaceum (strain ATCC 12472 / DSM 30191 / JCM 1249 / CCUG 213 / NBRC 12614 / NCIMB 9131 / NCTC 9757 / MK): phhA, Phenylalanine-4-hydroxylase (P30967)
- Drosophila melanogaster (Fruit fly): Hn, Protein henna (P17276)
- Mesorhizobium japonicum (strain LMG 29417 / CECT 9101 / MAFF 303099) (Mesorhizobium loti (strain MAFF 303099)): phhA, Phenylalanine-4-hydroxylase (Q98D72)
- Mus musculus (Mouse): Pah, Phenylalanine-4-hydroxylase (P16331; by similarity)
- Pseudomonas aeruginosa (strain ATCC 15692 / DSM 22644 / CIP 104116 / JCM 14847 / LMG 12228 / 1C / PRS 101 / PAO1): phhA, Phenylalanine-4-hydroxylase (P43334)
- Ralstonia nicotianae (strain ATCC BAA-1114 / GMI1000) (Ralstonia solanacearum): phhA, Phenylalanine-4-hydroxylase (Q8XU39)
- Rattus norvegicus (Rat): Pah, Phenylalanine-4-hydroxylase (P04176; by similarity)
- Vibrio cholerae serotype O1 (strain ATCC 39315 / El Tor Inaba N16961): phhA, Phenylalanine-4-hydroxylase (Q9KLB8)

Literature: PMID:11718561, PMID:12126628, PMID:7779797, PMID:16935936, PMID:3024714, PMID:20951114, PMID:12096915, PMID:18460651, PMID:12379147, PMID:12459906, PMID:16953590
